triticonazole
Gallus gallus, Comparative Toxicogenomics Database, MeSH C412303

Interactions in context:
- triticonazole inhibits the reaction [[6-fluorotestosterone co-treated with Norgestrel] binds to and results in increased activity of AR protein] (PMID 33049310)
- triticonazole binds to and results in increased activity of ESR1 protein (PMID 33049310)
